Cyclooxygenase pathway 8 (Mouse)
GO-CAM causal activity model. Organism: Mus musculus.

Activities:
1. prostaglandin-E synthase activity, enabled by Ptges2 [PMID 35228744]
   occurs in: cytosol [PMID 12835322]
   part of: cyclooxygenase pathway (primary output prostaglandin E2(1-)) [PMID 35228744]
   primary input: prostaglandin H2(1-)
   primary output: prostaglandin E2(1-)

2. peroxidase activity, enabled by Ptgs1 [PMID 8914934]
   primary input: prostaglandin G2(1-)
   primary output: prostaglandin H2(1-)

3. oxidoreductase activity, acting on paired donors, with incorporation or reduction of molecular oxygen, enabled by Ptgs1 [PMID 8914934]
   primary input: arachidonate
   primary output: prostaglandin G2(1-)
Other statements:
- prostaglandin-endoperoxide synthase activity (made of oxidoreductase activity, acting on paired donors, with incorporation or reduction of molecular oxygen, peroxidase activity; part of cyclooxygenase pathway (primary output prostaglandin E2(1-)); occurs in endoplasmic reticulum lumen) [PMID 12835322, PMID 8914934]

Gene products: Ptges2, Ptgs1